SLZ1 (SGD:S000005140)
GO-CAM causal activity model. Organism: Saccharomyces cerevisiae S288C.

Annotated activities:
- SLZ1 acts in negative regulation of pseudohyphal growth [mutant phenotype: PMID 22685417]
- SLZ1 acts in meiotic cell cycle [mutant phenotype: PMID 22685417]
- SLZ1 has protein binding; input IME4 [physical interaction: PMID 22685417]
Other statements:
- SLZ1 (part of RNA N6-methyladenosine methyltransferase complex) [physical interaction: PMID 22685417]